Organism: Shewanellaceae
Source: RegPrecise 3
Regulator type: RNA regulatory element
Genomes: Shewanella sp MR-4 (1 genes); Shewanella sp MR-7 (1 genes); Shewanella sp ANA-3 (1 genes); Shewanella oneidensis MR-1 (1 genes); Shewanella piezotolerans WP3 (1 genes); Shewanella frigidimarina NCIMB 400 (1 genes); Shewanella putrefaciens CN-32 (1 genes); Shewanella loihica PV-4 (1 genes); Shewanella baltica OS155 (1 genes); Shewanella amazonensis SB2B (1 genes); Shewanella sp W3-18-1 (1 genes); Shewanella woodyi ATCC 51908 (1 genes); Shewanella pealeana ATCC 700345 (1 genes); Shewanella sediminis HAW-EB3 (1 genes); Shewanella halifaxensis HAW-EB4 (1 genes)

Regulated gene orthologs, most conserved first:
- ribB (3,4-dihydroxy-2-butanone 4-phosphate synthase): 15 of 15 genomes (Shewmr4_0135, Shewmr7_0129, Shewana3_0134, SO_0142, swp_0169, Sfri_3868, Sputcn32_0134, Shew_0040, Sbal_4219, Sama_0143, Sputw3181_3938, Swoo_4764, Spea_0131, Ssed_4372, Shal_4187)

Regulog: FMN - Shewanellaceae
Biological process: Riboflavin biosynthesis
Effector: Flavin mononucleotide
Regulator family: RF00050
